MNXR197771: S-Adenosyl-L-methionine:uroporphyrin-III C-methyltransferase

Reaction: NADH + H(+) + sirohydrochlorin = Precorrin 2 + NAD(+)
Mass and charge balanced.
Compounds:
- NADH (MNXM10; chebi:57945), C21H27N7O14P2, charge -2, SMILES NC(=O)C1=CN([C@@H]2O[C@H](COP(=O)([O-])OP(=O)([O-])OC[C@H]3O[C@@H](N4C=NC5=C4N=CN=C5N)[C@H](O)[C@@H]3O)[C@@H](O)[C@H]2O)C=CC1
- H(+) (MNXM1; mnx:PROTON), H, charge 1, SMILES [H+]
- sirohydrochlorin (MNXM740871; chebi:58351), C42H38N4O16, charge -8, SMILES C[C@@]1(CC(=O)[O-])/C2=C/C3=C(CC(=O)[O-])C(CCC(=O)[O-])=C(/C=C4\N=C(/C=C5\N/C(=C\C(=N2)[C@H]1CCC(=O)[O-])[C@@](C)(CC(=O)[O-])[C@@H]5CCC(=O)[O-])C(CC(=O)[O-])=C4CCC(=O)[O-])N3
- Precorrin 2 (MNXM1372007; seedM:cpd01620), C42H40N4O16, charge -8, SMILES C[C@@]1(CC(=O)[O-])C2=NC(=CC3=N/C(=C\C4=C(CC(=O)[O-])C(CCC(=O)[O-])=C(CC5=C(CCC(=O)[O-])C(CC(=O)[O-])=C(C2)N5)N4)[C@@H](CCC(=O)[O-])[C@]3(C)CC(=O)[O-])[C@H]1CCC(=O)[O-]
- NAD(+) (MNXM8; chebi:57540), C21H26N7O14P2, charge -1, SMILES NC(=O)C1=CC=C[N+]([C@@H]2O[C@H](COP(=O)([O-])OP(=O)([O-])OC[C@H]3O[C@@H](N4C=NC5=C4N=CN=C5N)[C@H](O)[C@@H]3O)[C@@H](O)[C@H]2O)=C1
EC numbers: 1.3.1.76 (precorrin-2 dehydrogenase)

The same reaction in each source database:
- ModelSEED rxn02774 (S-Adenosyl-L-methionine:uroporphyrin-III C-methyltransferase; CysG; Met8p; R03947; SirC; precorrin-2 dehydrogenase; precorrin-2 oxidase; precorrin-2:NAD+ oxidoreductase; sirohydrochlorin dehydrogenase (NAD)): NAD + Precorrin 2 = NADH + 2 H+ + Sirohydrochlorin
